daidzin
Rattus norvegicus, Comparative Toxicogenomics Database, MeSH C013908

Daidzin results in increased expression of mRNA:
- Ache, Nefh, Nefl, Prima1 (PMID 31034797)

Daidzin results in increased expression of protein:
- Nefh, Nefl (PMID 31034797)

Interactions in context:
- 4-(6-bromo-1,3-benzodioxol-5-yl)-3a,4,5,9b-3H-cyclopenta(c)quinoline inhibits the reaction [daidzin results in increased expression of ACHE mRNA] (PMID 31034797)
- 4-(6-bromo-1,3-benzodioxol-5-yl)-3a,4,5,9b-3H-cyclopenta(c)quinoline inhibits the reaction [daidzin results in increased expression of and results in increased activity of ACHE protein] (PMID 31034797)
- daidzin results in increased expression of and results in increased activity of ACHE protein (PMID 31034797)
- [Genistein co-treated with daidzein co-treated with glycitin co-treated with genistin co-treated with daidzin co-treated with glycitein] results in decreased expression of CYP11A1 mRNA (PMID 28964809)
- [Genistein co-treated with daidzein co-treated with glycitin co-treated with genistin co-treated with daidzin co-treated with glycitein] results in increased expression of DNMT1 mRNA (PMID 28964809)
- [Genistein co-treated with daidzein co-treated with glycitin co-treated with genistin co-treated with daidzin co-treated with glycitein] results in increased expression of DNMT3A mRNA (PMID 28964809)
- [Genistein co-treated with daidzein co-treated with glycitin co-treated with genistin co-treated with daidzin co-treated with glycitein] results in increased expression of ESR2 mRNA (PMID 28964809)
- [Genistein co-treated with daidzein co-treated with glycitin co-treated with genistin co-treated with daidzin co-treated with glycitein] results in decreased expression of HSD3B1 mRNA (PMID 28964809)
- Decitabine inhibits the reaction [[Genistein co-treated with daidzein co-treated with glycitin co-treated with genistin co-treated with daidzin co-treated with glycitein] results in decreased expression of NR5A1 mRNA] (PMID 28964809)
- [Genistein co-treated with daidzein co-treated with glycitin co-treated with genistin co-treated with daidzin co-treated with glycitein] results in decreased expression of NR5A1 mRNA (PMID 28964809)
- [Genistein co-treated with daidzein co-treated with glycitin co-treated with genistin co-treated with daidzin co-treated with glycitein] results in decreased expression of NR5A1 protein (PMID 28964809)
- [Genistein co-treated with daidzein co-treated with glycitin co-treated with genistin co-treated with daidzin co-treated with glycitein] results in increased methylation of NR5A1 promoter (PMID 28964809)
- 4-(6-bromo-1,3-benzodioxol-5-yl)-3a,4,5,9b-3H-cyclopenta(c)quinoline inhibits the reaction [daidzin results in increased expression of PRIMA1 mRNA] (PMID 31034797)
- [Genistein co-treated with daidzein co-treated with glycitin co-treated with genistin co-treated with daidzin co-treated with glycitein] results in decreased expression of STAR mRNA (PMID 28964809)
- [Genistein co-treated with daidzein co-treated with glycitin co-treated with genistin co-treated with daidzin co-treated with glycitein] results in decreased expression of STAR protein (PMID 28964809)

Effects on cell and tissue processes:
- daidzin affects dopamine metabolic process, in PC12 Cells (PMID 25601988)
- [Genistein co-treated with daidzein co-treated with glycitin co-treated with genistin co-treated with daidzin co-treated with glycitein] affects estrus, in Vagina (PMID 28964809)
- [Genistein co-treated with daidzein co-treated with glycitin co-treated with genistin co-treated with daidzin co-treated with glycitein] affects metestrus, in Vagina (PMID 28964809)
- [Genistein co-treated with daidzein co-treated with glycitin co-treated with genistin co-treated with daidzin co-treated with glycitein] results in decreased positive regulation of estradiol secretion, in Serum (PMID 28964809)
- [Genistein co-treated with daidzein co-treated with glycitin co-treated with genistin co-treated with daidzin co-treated with glycitein] results in decreased positive regulation of estradiol secretion, in Granulosa Cells, Cells, Cultured (PMID 28964809)
- [Genistein co-treated with daidzein co-treated with glycitin co-treated with genistin co-treated with daidzin co-treated with glycitein] results in decreased positive regulation of progesterone secretion, in Granulosa Cells, Cells, Cultured (PMID 28964809)
